STYK1 (Homo sapiens): relations recorded in Comparative Toxicogenomics Database
Pathway Commons computed the links between genes from records about chemicals. Many just mean that two genes share a chemical or a treatment in the cited papers.

STYK1 has its expression controlled by NOG [PMID 27188386].
STYK1 is affected by CGP 52608 [PMID 28238834]; Copper [PMID 20971185]; N(alpha)-methyl-L-tryptophan [PMID 31054353]; aflatoxin B1 [PMID 27153756]; aldehyde [PMID 25014914]; aristolochic acid A [PMID 33212167]; benzo[a]pyrene [PMID 26001963, 27901495, 32234424]; bis(2-ethylhexyl) phthalate [PMID 31163220]; bortezomib [PMID 20977926]; butanal [PMID 26079696]; cisplatin [PMID 27392435]; dorsomorphin [PMID 27188386]; entinostat [PMID 27188386]; formaldehyde [PMID 23649840]; mercury dibromide [PMID 26272509, 27188386]; methotrexate [PMID 24449571]; methylisothiazolinone [PMID 31629900]; naphthoquinone [PMID 23811387]; nickel atom [PMID 25583101]; p-chloromercuribenzoic acid [PMID 26272509, 27188386]; panobinostat [PMID 26272509, 27188386]; pentanal [PMID 26079696]; phenobarbital [PMID 19084549]; phenylmercury acetate [PMID 26272509, 27188386]; propanal [PMID 26079696].
STYK1 is affected by silicon dioxide [PMID 25351596, 25895662]; sodium arsenite [PMID 25879800]; trichostatin A [PMID 24935251, 26272509]; valproic acid [PMID 23179753, 24383497, 24935251, 26272509, 27188386, 28001369 and 1 more].
STYK1 is in a complex with RORA.